Causal activity model. Organism: Homo sapiens, Severe acute respiratory syndrome coronavirus 2.

1. cysteine-type endopeptidase activity, enabled by rep [direct assay: PMID 39673710]
   input: GSDMD [PMID 39673710]
   occurs in: host cell cytoplasm [PMID 33060197]
   part of: symbiont-mediated perturbation of host innate immune response [PMID 39673710]
   directly positively regulates (+) step 2 (GSDMD wide pore channel activity) [direct assay: PMID 39673710]

2. wide pore channel activity, enabled by GSDMD [direct assay: PMID 32109412]
   input: rep [PMID 39673710]
   occurs in: plasma membrane [PMID 32109412]
   part of: protein secretion [PMID 39673710]
   is causally upstream of, positive effect (+) step 5 (rep cysteine-type endopeptidase activity) [direct assay: PMID 32109412]

3. cysteine-type endopeptidase activity, enabled by rep [direct assay: PMID 39673710]
   input: GSDME [PMID 39673710]
   occurs in: host cell cytoplasm [PMID 33060197]
   part of: symbiont-mediated perturbation of host innate immune response [PMID 39673710]
   directly positively regulates (+) step 4 (GSDME wide pore channel activity) [direct assay: PMID 39673710]

4. wide pore channel activity, enabled by GSDME [direct assay: PMID 33852854, PMID 35594856]
   input: rep [PMID 39673710]
   occurs in: plasma membrane [PMID 28459430]
   part of: protein secretion [PMID 39673710]
   is causally upstream of, positive effect (+) step 5 (rep cysteine-type endopeptidase activity) [direct assay: PMID 33852854, PMID 35594856]

5. cysteine-type endopeptidase activity, enabled by rep [direct assay: PMID 39673710]
   input: IFNL1 [PMID 39673710]
   occurs in: host extracellular region [PMID 39673710]
   part of: symbiont-mediated suppression of host innate immune response [PMID 39673710]
   directly negatively regulates (-) step 6 (IFNL1 cytokine activity) [direct assay: PMID 39673710]

6. cytokine activity, enabled by IFNL1 [direct assay: PMID 12469119]
   occurs in: extracellular region [PMID 12483210]
   part of: positive regulation of immune response (part of defense response to virus) [PMID 16014923]

Gene products: GSDMD, GSDME, IFNL1, rep

Model: SARS-CoV-2 protease Nsp5 cleaves and activates GSDMD and GSDME leading to its secretion from host cell and extracellular activity (Human and SARS-CoV-2)